ARFGEF1
Organism: Homo sapiens

Complexes listed under this subunit:
1. ARFGEF1 x2 [PDB; PDB:3ltl]